Caption: Phosphorylation-independent ephrinB1 signaling. EphrinB1 promotes cell migration through the activation of Wnt/PCP pathway by interacting with CNK1 and Dsh. In addition, ephrinB1 interacts Par-6, and sequentially releases Cdc42-GTP from intact Par polarity complex, which has a major role in stabilizing TJs. Finally, accumulation of unphosphorylated ephrinB1 in TJs causes disruption of TJs and cell adhesion.
Paper: EphB/ephrinB Signaling in Cell Adhesion and Migration. Inji Park, et al. Mol Cells. 2015 Jan 31;38(1):14-19. PMC4314128, Fig. 2
Pathway figure: Phosphorylation-independent ephrinB1 signaling
